GPR15LG
Organism: Homo sapiens
Protein name: Protein GPR15LG

Receptors in cell-cell communication lists:
1. GPR15 (G protein-coupled receptor 15): listed by ConnectomeDB2025, OmniPath ligrecextra; stimulation; PMID 38918398, 40394646, 31675498, 28900043
2. SUSD2 (Sushi domain-containing protein 2): listed by ConnectomeDB2025, OmniPath ligrecextra; PMID 25351403
3. ACKR5 (Atypical chemokine receptor 5): listed by ConnectomeDB2025
4. CXCR4 (C-X-C chemokine receptor type 4): listed by ConnectomeDB2025; PMID 40394646